Pentose Phosphate Pathway in Pseudomonas putida KT2440
Subsystem of iJN746, a genome-scale metabolic model of Pseudomonas putida KT2440. It holds 7 reactions and 6 genes.

reaction | equation | compartment | EC | gene rule | PMID
Glucose 6 phosphate isomerase | D-Glucose 6-phosphate <-> Beta D glucose 6 phosphate | cytosol | 5.3.1.9, 5.1.3.15 | pgi [PP_1808] | -
Phosphogluconate dehydrogenase | 6-Phospho-D-gluconate + NADP+ -> CO2 + NADPH + D-Ribulose 5-phosphate | cytosol | 1.1.1.44, 1.1.1.351 | gnd [PP_4043] | -
Ribulose 5-phosphate 3-epimerase | D-Ribulose 5-phosphate <-> D-Xylulose 5-phosphate | cytosol | 5.1.3.1 | rpe [PP_0415] | -
Transketolase | Alpha-D-Ribose 5-phosphate + D-Xylulose 5-phosphate <-> Glyceraldehyde 3-phosphate + Sedoheptulose 7-phosphate | cytosol | 2.2.1.1 | tktA [PP_4965] | -
Transaldolase | Glyceraldehyde 3-phosphate + Sedoheptulose 7-phosphate <-> D-Erythrose 4-phosphate + D-Fructose 6-phosphate | cytosol | 2.2.1.2 | tal [PP_2168] | -
Transketolase | D-Erythrose 4-phosphate + D-Xylulose 5-phosphate <-> D-Fructose 6-phosphate + Glyceraldehyde 3-phosphate | cytosol | 2.2.1.1 | tktA [PP_4965] | -
Ribose-5-phosphate isomerase | Alpha-D-Ribose 5-phosphate <-> D-Ribulose 5-phosphate | cytosol | 5.3.1.6 | rpiA [PP_5150] | -